L-leucine biosynthesis in Maudiozyma humilis (Sour dough yeast) (Kazachstania humilis)

Class: Amino-acid biosynthesis

Sub-pathway: L-leucine from 3-methyl-2-oxobutanoate
Step 3 of 4: 3-isopropylmalate dehydrogenase, gene LEU2, UniProt Q6PY58, EC 1.1.1.85
  (2R,3S)-3-isopropylmalate + NAD(+) = 4-methyl-2-oxopentanoate + CO2 + NADH [RHEA:32271]
  Cofactors: Mg(2+), Mn(2+)
  Location: Cytoplasm
